Text mining of the figure suggests these Homo sapiens genes: ALK, PTN, STRN, STAT3

Caption: Targeting the ALK signaling pathway. (A): Upon ligand binding, dimerization of wild‐type ALK leads to kinase activation and phosphorylation. ALK activation results in the initiation of a number of signaling cascades involved in promoting cell proliferation and survival. (B): Unlike wild‐type ALK, the STRN‐ALK fusion protein is constitutively dimerized and activated allowing for hyperactivation of downstream signaling pathways and oncogenic growth. Emerging clinical and preclinical data indicates that the STRN‐ALK fusion protein may be sensitive to ALK inhibitors, such as crizotinib or ceritinib; therefore, ALK inhibitors may be a potential therapeutic strategy for patients with these alterations.
Paper: Detection of an ALK Fusion in Colorectal Carcinoma by Hybrid Capture‐Based Assay of Circulating Tumor DNA. Andrea Z. Lai, et al. Oncologist. 2017 Jul;22(7):774-779. PMC5507649, F2
Pathway figure: Targeting the ALK signaling pathway
